Target: CNGA3
Organism: Homo sapiens
Identifier: Q16281
Protein name: Cyclic nucleotide-gated channel alpha-3

Regulation collected from pathway and interaction resources:
Signalling regulators without a cited paper, each inhibits CNGA3: GNAT2, PDE6C, PDE6H [Wang]
AR (Androgen receptor) regulates transcription of CNGA3 [HTRIdb; PMID 20610535]
135398570 acts on CNGA3 [Guide2Pharma; PMID 12730238, 8814292, 9517456]
6076 acts on CNGA3 [Guide2Pharma; PMID 12730238, 8814292]
Binding partners, no direction known: CNGB3 [HINT, Wang; PMID 34969976, 37463923]

Intercellular roles and location: ion channel, plasma membrane, receptor, transmembrane, transporter